Reduction of hydrogen peroxide mediated by thioredoxin (A) and glutathione (B) pathways
Thiol Chemistry in Peroxidase Catalysis and Redox Signaling. Alberto Bindoli, et al. Antioxid Redox Signal. 2008 Sep;10(9):1549-1564. PMC2693905, F2

Reduction of hydrogen peroxide mediated by thioredoxin (A) and glutathione (B) pathways. Electrons are delivered by NADPH maintained reduced by the pentose phosphate pathway in the cytosol, and by the respiratory substrates in mitochondria. The proton-translocating transhydrogenase transfers electrons from NADH to NADP+ to form NADPH. Sulfenic and selenenic acid residues appear as key intermediates in the thioredoxin and glutathione pathways, respectively.
